Pathway: IMP biosynthesis via de novo pathway
Organism: Rhizobium leguminosarum bv. trifolii (strain WSM2304)

Class: Purine metabolism

Sub-pathway: 5-amino-1-(5-phospho-D-ribosyl)imidazole from N(2)-formyl-N(1)-(5-phospho-D-ribosyl)glycinamide
Step 1 of 2: Phosphoribosylformylglycinamidine synthase subunit PurL, gene purL (Rleg2_1934), UniProt B5ZQU1, EC 6.3.5.3
  N(2)-formyl-N(1)-(5-phospho-beta-D-ribosyl)glycinamide + L-glutamine + ATP + H2O = 2-formamido-N(1)-(5-O-phospho-beta-D-ribosyl)acetamidine + L-glutamate + ADP + phosphate + H(+) [RHEA:17129]
  Location: Cytoplasm
  Evidence for the pathway: by sequence model
Step 2 of 2: Phosphoribosylformylglycinamidine cyclo-ligase, gene purM (Rleg2_1095), UniProt B5ZX12, EC 6.3.3.1
  2-formamido-N(1)-(5-O-phospho-beta-D-ribosyl)acetamidine + ATP = 5-amino-1-(5-phospho-beta-D-ribosyl)imidazole + ADP + phosphate + H(+) [RHEA:23032]
  Location: Cytoplasm
  Evidence for the pathway: by sequence model

Sub-pathway: 5-formamido-1-(5-phospho-D-ribosyl)imidazole-4-carboxamide from 5-amino-1-(5-phospho-D-ribosyl)imidazole-4-carboxamide (10-formyl THF route)
Step 1 of 1: Bifunctional purine biosynthesis protein PurH, gene purH (Rleg2_3915), UniProt B5ZV31, EC 2.1.2.3, 3.5.4.10
  (6R)-10-formyltetrahydrofolate + 5-amino-1-(5-phospho-beta-D-ribosyl)imidazole-4-carboxamide = 5-formamido-1-(5-phospho-D-ribosyl)imidazole-4-carboxamide + (6S)-5,6,7,8-tetrahydrofolate [RHEA:22192]
  IMP + H2O = 5-formamido-1-(5-phospho-D-ribosyl)imidazole-4-carboxamide [RHEA:18445]
  Evidence for the pathway: by sequence model

Sub-pathway: IMP from 5-formamido-1-(5-phospho-D-ribosyl)imidazole-4-carboxamide
Step 1 of 1: Bifunctional purine biosynthesis protein PurH, gene purH (Rleg2_3915), UniProt B5ZV31, EC 2.1.2.3, 3.5.4.10
  (6R)-10-formyltetrahydrofolate + 5-amino-1-(5-phospho-beta-D-ribosyl)imidazole-4-carboxamide = 5-formamido-1-(5-phospho-D-ribosyl)imidazole-4-carboxamide + (6S)-5,6,7,8-tetrahydrofolate [RHEA:22192]
  IMP + H2O = 5-formamido-1-(5-phospho-D-ribosyl)imidazole-4-carboxamide [RHEA:18445]
  Evidence for the pathway: by sequence model
